Pathway: N-glycan degradation
Organism: Aspergillus flavus (strain ATCC 200026 / FGSC A1120 / IAM 13836 / NRRL 3357 / JCM 12722 / SRRC 167)

Class: Glycan metabolism

Member: Beta-mannosidase A, gene mndA, UniProt B8NP78, EC 3.2.1.25
  Hydrolysis of terminal, non-reducing beta-D-mannose residues in beta-D-mannosides.
  Location: Secreted
  Function: Exoglycosidase that cleaves the single beta-linked mannose residue from the non-reducing end of beta-mannosidic oligosaccharides of various complexity and length. Involved in the degradation of polymeric mannan and galactomannan (By similarity).
Member: Beta-mannosidase B, gene mndB, UniProt B8NW36, EC 3.2.1.25
  Hydrolysis of terminal, non-reducing beta-D-mannose residues in beta-D-mannosides.
  Function: Exoglycosidase that cleaves the single beta-linked mannose residue from the non-reducing end of beta-mannosidic oligosaccharides of various complexity and length. Prefers mannobiose over mannotriose and has no activity against polymeric mannan. Is also severely restricted by galactosyl substitutions at the +1 subsite (By similarity).
